MNXR135458: cellobiose:phosphate alpha-D-glucosyltransferase

Reaction: D-glucose (MNXM1364061) + alpha-D-glucose 1-phosphate (MNXM1364214) = phosphate (MNXM9)
Not balanced or not checked.
Compounds:
- D-glucose (MNXM1364061; chebi:4167), C6H12O6, charge 0, SMILES OC[C@H]1OC(O)[C@H](O)[C@@H](O)[C@@H]1O
- alpha-D-glucose 1-phosphate (MNXM1364214; chebi:58601), C6H11O9P, charge -2, SMILES O=P([O-])([O-])O[C@H]1O[C@H](CO)[C@@H](O)[C@H](O)[C@H]1O
- phosphate (MNXM9; chebi:43474), HO4P, charge -2, SMILES [H]OP(=O)([O-])[O-]
EC numbers: 2.4.1.20 (cellobiose phosphorylase); 2.4.1.31 (laminaribiose phosphorylase)

The same reaction in each source database:
- ModelSEED rxn07023 (cellobiose:phosphate alpha-D-glucosyltransferase; 3-beta-D-glucosyl-D-glucose:phosphate alpha-D-glucosyltransferase): Phosphate = D-Glucose + Glucose-1-phosphate
